Genetic pathways in nonalcoholic fatty liver disease (NAFLD)
Genetic pathways in nonalcoholic fatty liver disease: Insights from systems biology. Silvia Sookoian, et al. Hepatology. ;72(1):330-346. PMC7363530, F1

The major pathways involved in lipid trafficking, compartmentalization and utilization are represented within boxes, each of which undergo regulation through a combination of host genetic factors and environmental interactions (). Obesity and insulin resistance are each complex genetic traits, with variants in more than 1000 genes linked to altered susceptibility (106, 107). Variations in energy metabolism are linked to variants in mitochondrial genes including uncoupling protein 1, 2 (UCP1, UCP2) as well as superoxide dismutase2 (SOD2), whose candidate genes are expressed in extrahepatic tissues (adipose, muscle) as well as the liver. Fatty acid uptake and metabolic channeling results in partitioning between de novo lipogenesis/energy utilization/lipid droplet pathways. Hepatic glucose uptake and utilization is also regulated by variants in glucokinase regulator (GCKR) (), which in turn regulate substrate flow for de novo lipogenesis. In addition, de novo lipogenesis pathways also interact metabolically with the very low density lipoprotein (VLDL) secretion pathway. The lipid droplet (LD) pathway includes many of the candidate genes implicated in NAFLD development and progression, including patatin-like phospholipase domain-containing protein 3 (PNPLA3), abhydrolase containing domain 5 (ABDH5), adipose triglyceride lipase (ATGL), hydroxysteroid 17-β-dehydrogenase B13 (HSD17B13). Those proteins are associated with LDs which contain a core of neutral lipids (triglyceride, TG and cholesterol ester, CE). The VLDL pathway includes gatekeeper genes (microsomal triglyceride transfer protein, MTTP and apolipoprotein B, APOB, variants of which impair VLDL assembly within the endoplasmic reticulum (ER). MTTP is an endoluminal ER protein that functions as an obligate heteromeric complex with protein disulfide isomerase (PDI) and together promote lipidation and correct folding of the APOB protein around a core of neutral lipid transferred from membrane associated and intraluminal LD. In addition, variations in another transmembrane ER associated protein, transmembrane 6 superfamily 2 (TM6SF2) are associated with defective VLDL assembly and secretion (, ).

Text mining of the figure suggests these Homo sapiens genes: APOB, MTTP, TG, GCKR, TM6SF2, PNPLA3, ABHD5, HSD17B13
